EXPH5 (exophilin 5)
Signalling relations curated in SPIKE. Organism: Homo sapiens.

- Interacts with: APC (Y2H) [PMID 20936779]; SMAD9 (Y2H) [PMID 15231748]